Class: ligand-gated ion channel

Ligands:
- Endogenous: 5α-pregnan-3α-ol-20-one (allosteric modulator, potentiation, non-selective; human)
- Endogenous: Zn2+ (allosteric modulator, inhibition, non-selective; human)
- Endogenous: tetrahydrodeoxycorticosterone (allosteric modulator, potentiation, non-selective; human)
- Approved drug: cenobamate (allosteric modulator, positive; pEC50 4.4; human; PMID 32325146)
- Approved drug: flumazenil (allosteric modulator, positive; pKi 7.0; rat; Antagonist at α1 receptors, but allosteric modulator at other subtypes.; PMID 7799410)
- [3H]muscimol (agonist, full agonist, non-selective; human)
- gaboxadol (agonist, non-selective; human)
- isoguvacine (agonist, full agonist, non-selective; human)
- isonipecotic acid (agonist, full agonist, selective; human; relatively high efficacy, partially selective)
- muscimol (agonist, full agonist, non-selective; human)
- piperidine-4-sulphonic acid (agonist, full agonist, non-selective; human; low efficacy)
- Ro15-4513 (allosteric modulator, full agonist, selective; human)
- [11C]flumazenil (allosteric modulator, partial agonist, non-selective; human; low affinity)
- [18F]fluoroethylflumazenil (allosteric modulator, non-selective; human)
- [3H]CGS8216 (allosteric modulator, mixed, non-selective; human; agonist and antagonist)
- [3H]Ro154513 (allosteric modulator, full agonist, non-selective; human)
- bretazenil (allosteric modulator, full agonist; human; PMID 20303942)
- [3H]gabazine (antagonist, non-selective; human)
- bicuculline (antagonist; human)
- gabazine (antagonist; human)
- TBPS (channel blocker, non-selective; human)
- [35S]TBPS (channel blocker, non-selective; human)
- picrotoxin (channel blocker, non-selective; human)

Target: GABAA receptor α4 subunit
Family: GABAA receptors
Genes: human GABRA4; mouse Gabra4; rat Gabra4